gon4lb (ZFIN:ZDB-GENE-070117-2447)
GO-CAM causal activity model. Organism: Danio rerio.

Annotated activities:
- gon4lb acts causally upstream of or within notochord morphogenesis [mutant phenotype: PMID 29615614]